Organism: Homo sapiens
Source: PhosphoSitePlus regulatory sites

Modified sites with a known effect (1):
- S395 phosphorylation: LGHEETVsRIQGQGS | domain PDZ | function: molecular association, regulation | protein binding: SLC26A3 (induced) | PMID 22627094

Protein: NHERF4 (NHERF family PDZ scaffold protein 4)
Protein type: Cell adhesion
UniProt: Q86UT5
